A KEGG ortholog group

[Reactions catalysed]
* Styrene + FADH2 + Oxygen <=> (S)-2-Phenyloxirane + FAD + H2O (R05488)

[Pathways]
* Styrene degradation (map00643)
* Metabolic pathways (map01100)
* Microbial metabolism in diverse environments (map01120)

[Functional classification]
* Enzymes > 1. Oxidoreductases > 1.14  Acting on paired donors, with incorporation or reduction of molecular oxygen > 1.14.14  With reduced flavin or flavoprotein as one donor, and incorporation of one atom of oxygen into the other donor > 1.14.14.11  this ortholog

This ortholog is styrene monooxygenase.
KEGG ortholog K14481
Symbol: styA
EC: 1.14.14.11

[Cross-references]
* RN: R05488
* GO: 0018650

[References]
* Lorenzo P et al. Design of catabolic cassettes for styrene biodegradation. Antonie Van Leeuwenhoek 84:17-24 (2003) doi:10.1023/A:1024432929423
* Otto K et al. Biochemical characterization of StyAB from Pseudomonas sp. strain VLB120 as a two-component flavin-diffusible monooxygenase. J Bacteriol 186:5292-302 (2004) doi:10.1128/JB.186.16.5292-5302.2004
